C-terminal S-carboxamide-L-cysteinyl-[HypE protein] (cpd42656) in ModelSEED biochemistry

Formed in:
- H2O + ATP + Carbamoylphosphate + C-terminal L-cysteinyl-[HypE protein] <=> Phosphate + PPi + AMP + H+ + C-terminal S-carboxamide-L-cysteinyl-[HypE protein] (rxn53934)
- O-Carbamoyladenylate + C-terminal L-cysteinyl-[HypE protein] <=> AMP + H+ + C-terminal S-carboxamide-L-cysteinyl-[HypE protein] (rxn53935)
Consumed in:
- ATP + C-terminal S-carboxamide-L-cysteinyl-[HypE protein] <=> ADP + Phosphate + H+ + C-terminal S-cyanate-L-cysteinyl-[HypE protein] (rxn53936)